Regulon: FucR regulon
Organism: Bacteroides fragilis NCTC 9343
Source: RegPrecise 3
Regulator type: Transcription factor
Regulation mode: repressor
Size: 6 genes in 2 operons
Method: comparative genomics reconstruction; positions are relative to the first gene's start codon
Biological process: Fucose utilization
Effector: Fucose
Regulator family: GntR/Others
Regulator locus tag: BF0210
Regulog: FucR - Bacteroidaceae

Regulated operons:
- fucI-fucO-fucA-fucK-fucP. Site: CTGTGTGTCAGCACAGGTCAGCATAG at -57 (score 5.1). Genes: fucI (BF0211): L-fucose isomerase (EC 5.3.1.25); fucO (BF0212): Lactaldehyde reductase (EC 1.1.1.77); fucA (BF0213): L-fuculose phosphate aldolase (EC 4.1.2.17); fucK (BF0214): L-fuculokinase (EC 2.7.1.51); fucP (BF0215): L-fucose permease.
- fucR. Site: CTTTGTATCATGATAGTTCAGCATAG at -59 (score 6). Genes: fucR (BF0210): Transcriptional regulator of fucose utilization, GntR family.
